# Neuromuscular oculoauditory syndrome
KEGG disease H02745
Category: Congenital malformation

Neuromuscular oculoauditory syndrome (NMOAS) is a rare disease caused by mutations in DHX16. Patients share features of central nervous system anomalies and seizures. NMOAS can have varied presentations and can be suspected in a young infant with weakness, seizures, blindness and deafness. DHX16 is a member of the spliceosome complex B and is required for pre-mRNA splicing.

## Genes
* DHX16 (DEAH-box helicase 16)

## Networks
* Spliceosome (nt06547)

## Classification
* Human diseases in ICD-11 classification > 20 Developmental anomalies > Multiple developmental anomalies or syndromes > LD20  Syndromes with central nervous system anomalies as a major feature
* Pathway-based classification of diseases > Replication, repair and transcription > nt06547  Spliceosome

## Cross-references
* ICD-11: LD20.Y
* OMIM: 618733

## References
* Paine I et al. Paralog Studies Augment Gene Discovery: DDX and DHX Genes. Am J Hum Genet 105:302-316 (2019) doi:10.1016/j.ajhg.2019.06.001
* Archana A et al. A Rare Case of Neuromuscular Oculoauditory Syndrome. Ann Indian Acad Neurol 25:780-781 (2022) doi:10.4103/aian.aian_67_22
